Curated chemical-gene interactions, Comparative Toxicogenomics Database (part 5 of 9)
Organism: Rattus norvegicus

- [the compound co-treated with perfluorooctanoic acid] results in decreased expression of IRX2 mRNA (PMID 35163327)
- [the compound co-treated with perfluorooctanoic acid] results in decreased expression of IRX5 mRNA (PMID 35163327)
- [the compound co-treated with perfluorooctanoic acid] results in decreased expression of ISL1 mRNA (PMID 35163327)
- [the compound co-treated with perfluorooctanoic acid] results in increased expression of ITGA2B mRNA (PMID 35163327)
- [the compound co-treated with perfluorooctanoic acid] results in decreased expression of ITGA3 mRNA (PMID 35163327)
- [the compound co-treated with perfluorooctanoic acid] results in increased expression of ITGA7 mRNA (PMID 35163327)
- [the compound co-treated with perfluorooctanoic acid] results in decreased expression of ITGA8 mRNA (PMID 35163327)
- [the compound co-treated with perfluorooctanoic acid] results in increased expression of ITGB1BP1 mRNA (PMID 35163327)
- [the compound co-treated with perfluorooctanoic acid] results in decreased expression of ITGB1BP2 mRNA (PMID 35163327)
- [the compound co-treated with perfluorooctanoic acid] results in increased expression of ITGB3 mRNA (PMID 35163327)
- [the compound co-treated with perfluorooctanoic acid] results in decreased expression of ITGB6 mRNA (PMID 35163327)
- [the compound co-treated with perfluorooctanoic acid] results in decreased expression of ITGB8 mRNA (PMID 35163327)
- [the compound co-treated with perfluorooctanoic acid] results in increased expression of ITIH3 mRNA (PMID 35163327)
- [the compound co-treated with perfluorooctanoic acid] results in decreased expression of ITPRID1 mRNA (PMID 35163327)
- [the compound co-treated with perfluorooctanoic acid] results in increased expression of JCHAIN mRNA (PMID 35163327)
- [the compound co-treated with perfluorooctanoic acid] results in decreased expression of JPH1 mRNA (PMID 35163327)
- [the compound co-treated with perfluorooctanoic acid] results in decreased expression of JPH2 mRNA (PMID 35163327)
- [the compound co-treated with perfluorooctanoic acid] results in decreased expression of JSRP1 mRNA (PMID 35163327)
- [the compound co-treated with perfluorooctanoic acid] results in decreased expression of JUNB mRNA (PMID 35163327)
- [the compound co-treated with perfluorooctanoic acid] results in increased expression of JUNB mRNA (PMID 35163327)
- [the compound co-treated with perfluorooctanoic acid] results in decreased expression of KBTBD8 mRNA (PMID 35163327)
- [the compound co-treated with perfluorooctanoic acid] results in increased expression of KCNA5 mRNA (PMID 35163327)
- [the compound co-treated with perfluorooctanoic acid] results in decreased expression of KCNA7 mRNA (PMID 35163327)
- [the compound co-treated with perfluorooctanoic acid] results in decreased expression of KCNC4 mRNA (PMID 35163327)
- [the compound co-treated with perfluorooctanoic acid] results in increased expression of KCNH1 mRNA (PMID 35163327)
- [the compound co-treated with perfluorooctanoic acid] results in decreased expression of KCNH8 mRNA (PMID 35163327)
- [the compound co-treated with perfluorooctanoic acid] results in decreased expression of KCNIP4 mRNA (PMID 35163327)
- [the compound co-treated with perfluorooctanoic acid] results in decreased expression of KCNJ11 mRNA (PMID 35163327)
- [the compound co-treated with perfluorooctanoic acid] results in decreased expression of KCNJ12 mRNA (PMID 35163327)
- [the compound co-treated with perfluorooctanoic acid] results in increased expression of KCNK3 mRNA (PMID 35163327)
- [the compound co-treated with perfluorooctanoic acid] results in decreased expression of KCNK4 mRNA (PMID 35163327)
- [the compound co-treated with perfluorooctanoic acid] results in increased expression of KCNK4 mRNA (PMID 35163327)
- [the compound co-treated with perfluorooctanoic acid] results in decreased expression of KCNMA1 mRNA (PMID 35163327)
- [the compound co-treated with perfluorooctanoic acid] results in increased expression of KCNN3 mRNA (PMID 35163327)
- [the compound co-treated with perfluorooctanoic acid] results in increased expression of KCNQ1 mRNA (PMID 35163327)
- [the compound co-treated with perfluorooctanoic acid] results in increased expression of KCNS3 mRNA (PMID 35163327)
- [the compound co-treated with perfluorooctanoic acid] results in decreased expression of KCTD1 mRNA (PMID 35163327)
- [the compound co-treated with perfluorooctanoic acid] results in decreased expression of KCTD15 mRNA (PMID 35163327)
- [the compound co-treated with perfluorooctanoic acid] results in decreased expression of KCTD4 mRNA (PMID 35163327)
- [the compound co-treated with perfluorooctanoic acid] results in increased expression of KCTD9 mRNA (PMID 35163327)
- [the compound co-treated with perfluorooctanoic acid] results in decreased expression of KDM5D mRNA (PMID 35163327)
- [the compound co-treated with perfluorooctanoic acid] results in decreased expression of KERA mRNA (PMID 35163327)
- [the compound co-treated with perfluorooctanoic acid] results in increased expression of KIF19 mRNA (PMID 35163327)
- [the compound co-treated with perfluorooctanoic acid] affects the expression of KIF21B mRNA (PMID 35163327)
- [the compound co-treated with perfluorooctanoic acid] results in decreased expression of KIF5C mRNA (PMID 35163327)
- [the compound co-treated with perfluorooctanoic acid] results in decreased expression of KIT mRNA (PMID 35163327)
- [the compound co-treated with perfluorooctanoic acid] results in increased expression of KIT mRNA (PMID 35163327)
- [the compound co-treated with perfluorooctanoic acid] affects the expression of KLF13 mRNA (PMID 35163327)
- [the compound co-treated with perfluorooctanoic acid] results in increased expression of KLF7 mRNA (PMID 35163327)
- [the compound co-treated with perfluorooctanoic acid] results in decreased expression of KLHL29 mRNA (PMID 35163327)
- [the compound co-treated with perfluorooctanoic acid] results in decreased expression of KLHL30 mRNA (PMID 35163327)
- [the compound co-treated with perfluorooctanoic acid] results in decreased expression of KLHL31 mRNA (PMID 35163327)
- [the compound co-treated with perfluorooctanoic acid] results in decreased expression of KLHL32 mRNA (PMID 35163327)
- [the compound co-treated with perfluorooctanoic acid] results in decreased expression of KLHL33 mRNA (PMID 35163327)
- [the compound co-treated with perfluorooctanoic acid] results in decreased expression of KLHL40 mRNA (PMID 35163327)
- [the compound co-treated with perfluorooctanoic acid] results in decreased expression of KLHL41 mRNA (PMID 35163327)
- [the compound co-treated with perfluorooctanoic acid] results in decreased expression of KLK7 mRNA (PMID 35163327)
- [the compound co-treated with perfluorooctanoic acid] results in increased expression of KLRG2 mRNA (PMID 35163327)
- [the compound co-treated with perfluorooctanoic acid] results in decreased expression of KMT2A mRNA (PMID 35163327)
- [the compound co-treated with perfluorooctanoic acid] results in increased expression of KMT2E mRNA (PMID 35163327)
- [the compound co-treated with perfluorooctanoic acid] results in decreased expression of KRT15 mRNA (PMID 35163327)
- [the compound co-treated with perfluorooctanoic acid] results in increased expression of KRT23 mRNA (PMID 35163327)
- [the compound co-treated with perfluorooctanoic acid] results in decreased expression of KRT25 mRNA (PMID 35163327)
- [the compound co-treated with perfluorooctanoic acid] results in decreased expression of KRT26 mRNA (PMID 35163327)
- [the compound co-treated with perfluorooctanoic acid] results in decreased expression of KRT27 mRNA (PMID 35163327)
- [the compound co-treated with perfluorooctanoic acid] results in decreased expression of KRT28 mRNA (PMID 35163327)
- [the compound co-treated with perfluorooctanoic acid] results in decreased expression of KRT31 mRNA (PMID 35163327)
- [the compound co-treated with perfluorooctanoic acid] results in decreased expression of KRT32 mRNA (PMID 35163327)
- [the compound co-treated with perfluorooctanoic acid] results in decreased expression of KRT34 mRNA (PMID 35163327)
- [the compound co-treated with perfluorooctanoic acid] results in decreased expression of KRT35 mRNA (PMID 35163327)
- [the compound co-treated with perfluorooctanoic acid] results in decreased expression of KRT36 mRNA (PMID 35163327)
- [the compound co-treated with perfluorooctanoic acid] results in decreased expression of KRT40 mRNA (PMID 35163327)
- [the compound co-treated with perfluorooctanoic acid] results in decreased expression of KRT42 mRNA (PMID 35163327)
- [the compound co-treated with perfluorooctanoic acid] results in decreased expression of KRT71 mRNA (PMID 35163327)
- [the compound co-treated with perfluorooctanoic acid] results in decreased expression of KRT72 mRNA (PMID 35163327)
- [the compound co-treated with perfluorooctanoic acid] results in decreased expression of KRT73 mRNA (PMID 35163327)
- [the compound co-treated with perfluorooctanoic acid] results in decreased expression of KRT75 mRNA (PMID 35163327)
- [the compound co-treated with perfluorooctanoic acid] results in decreased expression of KRT79 mRNA (PMID 35163327)
- [the compound co-treated with perfluorooctanoic acid] results in decreased expression of KRT81 mRNA (PMID 35163327)
- [the compound co-treated with perfluorooctanoic acid] results in decreased expression of KRT82 mRNA (PMID 35163327)
- [the compound co-treated with perfluorooctanoic acid] affects the expression of KRT83 mRNA (PMID 35163327)
- [the compound co-treated with perfluorooctanoic acid] results in decreased expression of KRT83 mRNA (PMID 35163327)
- [the compound co-treated with perfluorooctanoic acid] results in decreased expression of KRT85 mRNA (PMID 35163327)
- [the compound co-treated with perfluorooctanoic acid] results in decreased expression of KRT86 mRNA (PMID 35163327)
- [the compound co-treated with perfluorooctanoic acid] results in decreased expression of KRT90 mRNA (PMID 35163327)
- [the compound co-treated with perfluorooctanoic acid] results in decreased expression of KRTAP11-1 mRNA (PMID 35163327)
- [the compound co-treated with perfluorooctanoic acid] results in decreased expression of KRTAP12-2 mRNA (PMID 35163327)
- [the compound co-treated with perfluorooctanoic acid] results in decreased expression of KRTAP1-3 mRNA (PMID 35163327)
- [the compound co-treated with perfluorooctanoic acid] results in decreased expression of KRTAP13-1 mRNA (PMID 35163327)
- [the compound co-treated with perfluorooctanoic acid] results in decreased expression of KRTAP14 mRNA (PMID 35163327)
- [the compound co-treated with perfluorooctanoic acid] results in decreased expression of KRTAP1-5 mRNA (PMID 35163327)
- [the compound co-treated with perfluorooctanoic acid] results in decreased expression of KRTAP15-1 mRNA (PMID 35163327)
- [the compound co-treated with perfluorooctanoic acid] results in decreased expression of KRTAP16-1 mRNA (PMID 35163327)
- [the compound co-treated with perfluorooctanoic acid] results in decreased expression of KRTAP16-5 mRNA (PMID 35163327)
- [the compound co-treated with perfluorooctanoic acid] results in decreased expression of KRTAP17-1 mRNA (PMID 35163327)
- [the compound co-treated with perfluorooctanoic acid] results in decreased expression of KRTAP2-1 mRNA (PMID 35163327)
- [the compound co-treated with perfluorooctanoic acid] results in decreased expression of KRTAP2-4 mRNA (PMID 35163327)
- [the compound co-treated with perfluorooctanoic acid] results in decreased expression of KRTAP24-1 mRNA (PMID 35163327)
- [the compound co-treated with perfluorooctanoic acid] results in decreased expression of KRTAP26-1 mRNA (PMID 35163327)
- [the compound co-treated with perfluorooctanoic acid] results in decreased expression of KRTAP3-1 mRNA (PMID 35163327)
- [the compound co-treated with perfluorooctanoic acid] results in decreased expression of KRTAP31-1 mRNA (PMID 35163327)
- [the compound co-treated with perfluorooctanoic acid] results in decreased expression of KRTAP3-2 mRNA (PMID 35163327)
- [the compound co-treated with perfluorooctanoic acid] results in decreased expression of KRTAP3-3 mRNA (PMID 35163327)
- [the compound co-treated with perfluorooctanoic acid] results in decreased expression of KRTAP4-3 mRNA (PMID 35163327)
- [the compound co-treated with perfluorooctanoic acid] results in decreased expression of KRTAP7-1 mRNA (PMID 35163327)
- [the compound co-treated with perfluorooctanoic acid] results in decreased expression of KRTAP8-1 mRNA (PMID 35163327)
- [the compound co-treated with perfluorooctanoic acid] results in decreased expression of KY mRNA (PMID 35163327)
- [the compound co-treated with perfluorooctanoic acid] results in decreased expression of LAD1 mRNA (PMID 35163327)
- [the compound co-treated with perfluorooctanoic acid] results in increased expression of LAMB2 mRNA (PMID 35163327)
- [the compound co-treated with perfluorooctanoic acid] results in decreased expression of LAMB3 mRNA (PMID 35163327)
- [the compound co-treated with perfluorooctanoic acid] results in decreased expression of LAMC2 mRNA (PMID 35163327)
- [the compound co-treated with perfluorooctanoic acid] results in increased expression of LAMC2 mRNA (PMID 35163327)
- [the compound co-treated with perfluorooctanoic acid] results in increased expression of LBP mRNA (PMID 35163327)
- [the compound co-treated with perfluorooctanoic acid] results in decreased expression of LBX1 mRNA (PMID 35163327)
- [the compound co-treated with perfluorooctanoic acid] results in decreased expression of LDB3 mRNA (PMID 35163327)
- [the compound co-treated with perfluorooctanoic acid] results in decreased expression of LDHA mRNA (PMID 35163327)
- [the compound co-treated with perfluorooctanoic acid] results in increased expression of LDLRAD3 mRNA (PMID 35163327)
- [the compound co-treated with perfluorooctanoic acid] results in increased expression of LECT2 mRNA (PMID 35163327)
- [the compound co-treated with perfluorooctanoic acid] results in increased expression of LEP mRNA (PMID 35163327)
- [the compound co-treated with perfluorooctanoic acid] results in decreased expression of LEPR mRNA (PMID 35163327)
- [the compound co-treated with perfluorooctanoic acid] results in decreased expression of LHX2 mRNA (PMID 35163327)
- [the compound co-treated with perfluorooctanoic acid] results in increased expression of LILRC2 mRNA (PMID 35163327)
- [the compound co-treated with perfluorooctanoic acid] results in increased expression of LIMS2 mRNA (PMID 35163327)
- [the compound co-treated with perfluorooctanoic acid] results in decreased expression of LINGO1 mRNA (PMID 35163327)
- [the compound co-treated with perfluorooctanoic acid] results in increased expression of LIPE mRNA (PMID 35163327)
- [the compound co-treated with perfluorooctanoic acid] results in decreased expression of LIPM mRNA (PMID 35163327)
- [the compound co-treated with perfluorooctanoic acid] results in decreased expression of LMOD2 mRNA (PMID 35163327)
- [the compound co-treated with perfluorooctanoic acid] results in decreased expression of LMOD3 mRNA (PMID 35163327)
- [the compound co-treated with perfluorooctanoic acid] results in increased expression of LMX1A mRNA (PMID 35163327)
- [the compound co-treated with perfluorooctanoic acid] results in decreased expression of LMX1B mRNA (PMID 35163327)
- [the compound co-treated with perfluorooctanoic acid] results in decreased expression of LNPK mRNA (PMID 35163327)
- [the compound co-treated with perfluorooctanoic acid] results in decreased expression of LONRF2 mRNA (PMID 35163327)
- [the compound co-treated with perfluorooctanoic acid] results in decreased expression of LONRF3 mRNA (PMID 35163327)
- [the compound co-treated with perfluorooctanoic acid] results in increased expression of LOX mRNA (PMID 35163327)
- [the compound co-treated with perfluorooctanoic acid] results in increased expression of LOXL2 mRNA (PMID 35163327)
- [the compound co-treated with perfluorooctanoic acid] results in increased expression of LOXL4 mRNA (PMID 35163327)
- [the compound co-treated with perfluorooctanoic acid] results in decreased expression of LPAR1 mRNA (PMID 35163327)
- [the compound co-treated with perfluorooctanoic acid] results in increased expression of LPL mRNA (PMID 35163327)
- [the compound co-treated with perfluorooctanoic acid] results in increased expression of LRCH1 mRNA (PMID 35163327)
- [the compound co-treated with perfluorooctanoic acid] results in increased expression of LRG1 mRNA (PMID 35163327)
- [the compound co-treated with perfluorooctanoic acid] results in decreased expression of LRIG1 mRNA (PMID 35163327)
- [the compound co-treated with perfluorooctanoic acid] results in decreased expression of LRP2 mRNA (PMID 35163327)
- [the compound co-treated with perfluorooctanoic acid] results in decreased expression of LRP4 mRNA (PMID 35163327)
- [the compound co-treated with perfluorooctanoic acid] results in decreased expression of LRRC14B mRNA (PMID 35163327)
- [the compound co-treated with perfluorooctanoic acid] results in decreased expression of LRRC15 mRNA (PMID 35163327)
- [the compound co-treated with perfluorooctanoic acid] results in increased expression of LRRC17 mRNA (PMID 35163327)
- [the compound co-treated with perfluorooctanoic acid] results in decreased expression of LRRC2 mRNA (PMID 35163327)
- [the compound co-treated with perfluorooctanoic acid] results in decreased expression of LRRC20 mRNA (PMID 35163327)
- [the compound co-treated with perfluorooctanoic acid] results in increased expression of LRRC26 mRNA (PMID 35163327)
- [the compound co-treated with perfluorooctanoic acid] results in decreased expression of LRRC30 mRNA (PMID 35163327)
- [the compound co-treated with perfluorooctanoic acid] results in decreased expression of LRRC38 mRNA (PMID 35163327)
- [the compound co-treated with perfluorooctanoic acid] results in decreased expression of LRRC39 mRNA (PMID 35163327)
- [the compound co-treated with perfluorooctanoic acid] results in increased expression of LRRC3B mRNA (PMID 35163327)
- [the compound co-treated with perfluorooctanoic acid] results in increased expression of LRRC51 mRNA (PMID 35163327)
- [the compound co-treated with perfluorooctanoic acid] results in increased expression of LRRN4CL mRNA (PMID 35163327)
- [the compound co-treated with perfluorooctanoic acid] results in decreased expression of LSM5 mRNA (PMID 35163327)
- [the compound co-treated with perfluorooctanoic acid] results in increased expression of LSM5 mRNA (PMID 35163327)
- [the compound co-treated with perfluorooctanoic acid] results in decreased expression of LSMEM1 mRNA (PMID 35163327)
- [the compound co-treated with perfluorooctanoic acid] affects the expression of LSMEM2 mRNA (PMID 35163327)
- [the compound co-treated with perfluorooctanoic acid] results in increased expression of LST1 mRNA (PMID 35163327)
- [the compound co-treated with perfluorooctanoic acid] results in decreased expression of LTK mRNA (PMID 35163327)
- [the compound co-treated with perfluorooctanoic acid] results in decreased expression of LUM mRNA (PMID 35163327)
- [the compound co-treated with perfluorooctanoic acid] affects the expression of LURAP1L mRNA (PMID 35163327)
- [the compound co-treated with perfluorooctanoic acid] results in decreased expression of LY6G6E mRNA (PMID 35163327)
- [the compound co-treated with perfluorooctanoic acid] results in decreased expression of LYNX1 mRNA (PMID 35163327)
- [the compound co-treated with perfluorooctanoic acid] results in decreased expression of LYPD3 mRNA (PMID 35163327)
- [the compound co-treated with perfluorooctanoic acid] results in decreased expression of LYPD5 mRNA (PMID 35163327)
- [the compound co-treated with perfluorooctanoic acid] results in decreased expression of LYPD6B mRNA (PMID 35163327)
- [the compound co-treated with perfluorooctanoic acid] results in decreased expression of MAB21L1 mRNA (PMID 35163327)
- [the compound co-treated with perfluorooctanoic acid] results in decreased expression of MAB21L3 mRNA (PMID 35163327)
- [the compound co-treated with perfluorooctanoic acid] results in decreased expression of MACROD1 mRNA (PMID 35163327)
- [the compound co-treated with perfluorooctanoic acid] results in decreased expression of MAFA mRNA (PMID 35163327)
- [the compound co-treated with perfluorooctanoic acid] results in increased expression of MAFB mRNA (PMID 35163327)
- [the compound co-treated with perfluorooctanoic acid] results in decreased expression of MAGI2 mRNA (PMID 35163327)
- [the compound co-treated with perfluorooctanoic acid] results in decreased expression of MAGIX mRNA (PMID 35163327)
- [the compound co-treated with perfluorooctanoic acid] results in increased expression of MAL mRNA (PMID 35163327)
- [the compound co-treated with perfluorooctanoic acid] results in increased expression of MAML2 mRNA (PMID 35163327)
- [the compound co-treated with perfluorooctanoic acid] results in decreased expression of MAMSTR mRNA (PMID 35163327)
- [the compound co-treated with perfluorooctanoic acid] affects the expression of MANSC1 mRNA (PMID 35163327)
- [the compound co-treated with perfluorooctanoic acid] results in increased expression of MAOB mRNA (PMID 35163327)
- [the compound co-treated with perfluorooctanoic acid] results in increased expression of MAP1A mRNA (PMID 35163327)
- [the compound co-treated with perfluorooctanoic acid] results in increased expression of MAP2K3 mRNA (PMID 35163327)
- [the compound co-treated with perfluorooctanoic acid] results in decreased expression of MAP3K13 mRNA (PMID 35163327)
- [the compound co-treated with perfluorooctanoic acid] results in decreased expression of MAP3K21 mRNA (PMID 35163327)
- [the compound co-treated with perfluorooctanoic acid] results in decreased expression of MAPK13 mRNA (PMID 35163327)
- [the compound co-treated with perfluorooctanoic acid] results in decreased expression of MARCHF10 mRNA (PMID 35163327)
- [the compound co-treated with perfluorooctanoic acid] results in decreased expression of MARVELD2 mRNA (PMID 35163327)
- [the compound co-treated with perfluorooctanoic acid] results in increased expression of MASP1 mRNA (PMID 35163327)
- [the compound co-treated with perfluorooctanoic acid] results in increased expression of MAST4 mRNA (PMID 35163327)
- [the compound co-treated with perfluorooctanoic acid] results in decreased expression of MAT1A mRNA (PMID 35163327)
- [the compound co-treated with perfluorooctanoic acid] results in increased expression of MATN4 mRNA (PMID 35163327)
- [the compound co-treated with perfluorooctanoic acid] results in decreased expression of MB mRNA (PMID 35163327)
- [the compound co-treated with perfluorooctanoic acid] results in decreased expression of MBNL3 mRNA (PMID 35163327)
- [the compound co-treated with perfluorooctanoic acid] results in decreased expression of MBOAT2 mRNA (PMID 35163327)
- [the compound co-treated with perfluorooctanoic acid] results in increased expression of MBP mRNA (PMID 35163327)
- [the compound co-treated with perfluorooctanoic acid] results in decreased expression of MC5R mRNA (PMID 35163327)
- [the compound co-treated with perfluorooctanoic acid] results in increased expression of MCAM mRNA (PMID 35163327)
- [the compound co-treated with perfluorooctanoic acid] results in decreased expression of MCOLN3 mRNA (PMID 35163327)
- [the compound co-treated with perfluorooctanoic acid] results in increased expression of MCTP2 mRNA (PMID 35163327)
- [the compound co-treated with perfluorooctanoic acid] results in decreased expression of MDFI mRNA (PMID 35163327)
- [the compound co-treated with perfluorooctanoic acid] results in increased expression of MDH1 mRNA (PMID 35163327)
- [the compound co-treated with perfluorooctanoic acid] results in decreased expression of MDP1 mRNA (PMID 35163327)
- [the compound co-treated with perfluorooctanoic acid] results in increased expression of ME1 mRNA (PMID 35163327)
- [the compound co-treated with perfluorooctanoic acid] results in increased expression of ME2 mRNA (PMID 35163327)
- [the compound co-treated with perfluorooctanoic acid] results in increased expression of MECOM mRNA (PMID 35163327)
- [the compound co-treated with perfluorooctanoic acid] results in decreased expression of MEF2C mRNA (PMID 35163327)
- [the compound co-treated with perfluorooctanoic acid] results in increased expression of MEGF11 mRNA (PMID 35163327)
- [the compound co-treated with perfluorooctanoic acid] results in decreased expression of MEI1 mRNA (PMID 35163327)
- [the compound co-treated with perfluorooctanoic acid] results in decreased expression of MELTF mRNA (PMID 35163327)
- [the compound co-treated with perfluorooctanoic acid] results in increased expression of MERTK mRNA (PMID 35163327)
- [the compound co-treated with perfluorooctanoic acid] results in increased expression of MEST mRNA (PMID 35163327)
- [the compound co-treated with perfluorooctanoic acid] results in increased expression of MET mRNA (PMID 35163327)
- [the compound co-treated with perfluorooctanoic acid] results in decreased expression of MFAP2 mRNA (PMID 35163327)
- [the compound co-treated with perfluorooctanoic acid] results in decreased expression of MFAP3L mRNA (PMID 35163327)
- [the compound co-treated with perfluorooctanoic acid] results in increased expression of MFAP5 mRNA (PMID 35163327)
- [the compound co-treated with perfluorooctanoic acid] results in increased expression of MFNG mRNA (PMID 35163327)
- [the compound co-treated with perfluorooctanoic acid] affects the expression of MFSD14A mRNA (PMID 35163327)
- [the compound co-treated with perfluorooctanoic acid] results in decreased expression of MFSD6L mRNA (PMID 35163327)
- [the compound co-treated with perfluorooctanoic acid] results in increased expression of MFSD8 mRNA (PMID 35163327)
- [the compound co-treated with perfluorooctanoic acid] results in decreased expression of MGARP mRNA (PMID 35163327)
- [the compound co-treated with perfluorooctanoic acid] results in increased expression of MGLL mRNA (PMID 35163327)
- [the compound co-treated with perfluorooctanoic acid] results in increased expression of MGMT mRNA (PMID 35163327)
- [the compound co-treated with perfluorooctanoic acid] results in increased expression of MGST2 mRNA (PMID 35163327)
- [the compound co-treated with perfluorooctanoic acid] results in decreased expression of MIA mRNA (PMID 35163327)
- [the compound co-treated with perfluorooctanoic acid] results in increased expression of MIF4GD mRNA (PMID 35163327)
- [the compound co-treated with perfluorooctanoic acid] results in decreased expression of MIGA1 mRNA (PMID 35163327)
- [the compound co-treated with perfluorooctanoic acid] affects the expression of MINOS1 mRNA (PMID 35163327)
- [the compound co-treated with perfluorooctanoic acid] results in decreased expression of MIS18A mRNA (PMID 35163327)
- [the compound co-treated with perfluorooctanoic acid] results in decreased expression of MLF1 mRNA (PMID 35163327)

Compound: Zeranol (MeSH D015029)
